Curated chemical-gene interactions, Comparative Toxicogenomics Database
Organism: Mus musculus

The compound results in increased activity of protein:
- Nqo1 (PMID 18838692)

Interactions in context:
- the compound inhibits the reaction [Lipopolysaccharides results in increased activity of NOS2 protein] (PMID 18838692)

Compound: bis(2-hydroxybenzylidene)acetone (MeSH C518535)
